centrosomal protein CEP70
KEGG ortholog K16802
Symbol: CEP70

[Functional classification]
KEGG Orthology (KO) > Brite Hierarchies > Protein families: genetic information processing > Chromosome and associated proteins
Chromosome and associated proteins > Eukaryotic type > Centrosome formation proteins > Spindle formation proteins

[Genes in model organisms]
Homo sapiens (human): CEP70
Mus musculus (house mouse): Cep70
Rattus norvegicus (rat): Cep70
Danio rerio (zebrafish): cep70

[References]
Shi X et al. CEP70 protein interacts with gamma-tubulin to localize at the centrosome and is critical for mitotic spindle assembly. J Biol Chem 286:33401-8 (2011) PMID:21795687
